RbkR regulon
Pyrococcus horikoshii OT3, RegPrecise 3

Biological process: Riboflavin biosynthesis
Effector: Flavin mononucleotide
Regulator family: [Other]
Regulator locus tag: PH0660
Regulog: RbkR - Thermococcales
Regulator type: Transcription factor
Size: 1 genes in 1 operons
Method: comparative genomics reconstruction; positions are relative to the first gene's start codon

Regulated operons:
- ribU. Site: TTGTTCCAATTATAGAACAT at -62 (score 6.2). Genes: ribU (PH0251): Substrate-specific component RibU of riboflavin ECF transporter.
